Organism: Homo sapiens
Source: CORUM
Cell line: HEK293 cells
Purification: anti tag coimmunoprecipitation; bioluminescence resonance energy transfer
Reference: PMID 18573679

Subunits (2):
- GHSR (growth hormone secretagogue receptor): Growth hormone secretagogue receptor type 1
- PTGER3 (prostaglandin E receptor 3): Prostaglandin E2 receptor EP3 subtype

Complex: GHSR1a-PTGER3-I complex
The prostaglandin E2 receptor subtype EP3-I, prostacyclin (IP) receptors and thromboxane A2 (TP) receptors can oligomerize with ghrelin receptors and can decrease its cell surface expression. As a consequence, these vasoactive prostanoid receptors would be expected to attenuate cardiovascular and anti-inflammatory responses dependent on the constitutive activity of ghrelin receptors. EP3-I, IP and TP, decrease constitutive activation of phospholipase C by GHS-R1alpha (PMID: 18573679). GHSR is alternatively spliced, the splice variant in this complex is variant 1a. PTGER3 (EP3) is alternatively spliced, the splice variant in this complex is EP3-I.
Synonyms: GHS-R1alpha-EP3-I complex
Functions: G protein-coupled receptor signaling pathway; negative regulation of phospholipase C-activating G protein-coupled receptor signaling pathway
